Organism: Homo sapiens
Source: CellChatDB v2

Ligand -> receptor pairs (+ joins subunits):
- NPY -> NPY1R (secreted signaling; KEGG: hsa04080)
- NPY -> NPY2R (secreted signaling; KEGG: hsa04080)
- NPY -> NPY4R (secreted signaling; KEGG: hsa04080)
- NPY -> NPY5R (secreted signaling; KEGG: hsa04080)
- NPY -> NPY6R (secreted signaling; KEGG: hsa04080)
- NPY -> GPR83 (secreted signaling; KEGG: hsa04080)
- PPY -> NPY1R (secreted signaling; KEGG: hsa04080)
- PPY -> NPY2R (secreted signaling; KEGG: hsa04080)
- PPY -> NPY4R (secreted signaling; KEGG: hsa04080)
- PPY -> NPY5R (secreted signaling; KEGG: hsa04080)
- PPY -> NPY6R (secreted signaling; KEGG: hsa04080)
- PPY -> GPR83 (secreted signaling; KEGG: hsa04080)
- PYY -> NPY1R (secreted signaling; KEGG: hsa04080)
- PYY -> NPY2R (secreted signaling; KEGG: hsa04080)
- PYY -> NPY4R (secreted signaling; KEGG: hsa04080)
- PYY -> NPY5R (secreted signaling; KEGG: hsa04080)
- PYY -> NPY6R (secreted signaling; KEGG: hsa04080)
- PYY -> GPR83 (secreted signaling; KEGG: hsa04080)

Ligand-side genes: NPY (Pro-neuropeptide Y); PPY (Pancreatic polypeptide prohormone); PYY (Peptide YY)
Receptor genes: GPR83 (G protein-coupled receptor 83); NPY1R (Neuropeptide Y receptor type 1); NPY2R (Neuropeptide Y receptor type 2); NPY4R (Neuropeptide Y receptor type 4); NPY5R (Neuropeptide Y receptor type 5); NPY6R

Signalling family: NPY signalling